Cd86
Organism: Mus musculus
Protein name: T-lymphocyte activation antigen CD86

Ligands in cell-cell communication lists:
1. Cd28 (T-cell-specific surface glycoprotein CD28): listed by Baccin 2020, ConnectomeDB2025, LIANA mouse consensus, OmniPath ligrecextra; inferred from the human pair; membrane ligand; curators' verdict: correct; PMID 7534620, 21931534, 21487479, 7513726, 11021528
2. Ctla4 (Cytotoxic T-lymphocyte protein 4): listed by ConnectomeDB2025; most lists have ligand and receptor the other way round; inferred from the human pair; PMID 35999394
3. Q6GTR6: listed by OmniPath ligrecextra; PMID 11279501, 17145710, 25241761, 12582153, 21982860, 12606712, 7694153, 12071705, 7513726, 35999394, 9856951, 11021528, 11162656